3,3',5-triiodothyroacetic acid
Danio rerio, Comparative Toxicogenomics Database, MeSH C010642

3,3',5-triiodothyroacetic acid results in increased expression of mRNA:
- ak4, apoda.2, b2m, ba1l, cdkn1ba, cox6a2, cthrc1a, cthrc1b, dio3a, dio3b, dnmt3aa, enam, epd, gclm, hadhaa, hbba2, hbbe2, HBZ, higd1a, klf5a, mapk1, matn1, nfil3-6, opn1lw2, pde6ha, plp1b, ptgdsb.1, ptgdsb.2, rbp4l, rcvrn2, serpinh1b, slc25a55a, thraa, thrb, tmem229b (PMID 29458080)

3,3',5-triiodothyroacetic acid results in decreased expression of mRNA:
- akr1b1.1, arrdc3a, arrdc3b, cacna2d2b, cax1, cebpd, cox4i1l, egln2, fgd, fosab, foxq1b, gch2, gngt2b, h1-10, hif1an, klf11a, lgals1l1, lgals2a, mibp, neb, nfkbiaa, oacyl, ponzr3, sik1, slc22a7a, slc2a11b, socs3a, tcima, tmem130, tmem243a, zc2hc1a, znf395a (PMID 29458080)

Interactions in context:
- 3,3',5-triiodothyroacetic acid binds to and results in increased activity of THRAA protein (PMID 33049310)
- 3,3',5-triiodothyroacetic acid binds to and results in increased activity of THRB protein (PMID 33049310)
